# NrtR regulon

Organism: Chloroflexus sp. Y-400-fl
Source: RegPrecise 3
Regulator type: Transcription factor
Regulation mode: repressor
Size: 5 genes in 4 operons
Method: comparative genomics reconstruction; positions are relative to the first gene's start codon

Regulated operons:
Operon pncB
  Site: TTAGTGTATAATTTACACTAT at -35 (score 5.8)
  pncB (Chy400_0205): Nicotinate phosphoribosyltransferase (EC 2.4.2.11)
Operon nadA-nadB
  Sites: TTAGTGACCTCTTGACAATAT at -90 (score 5.2); AAAGTGTAATAATAACACTAA at -36 (score 6.4)
  nadA (Chy400_1521): Quinolinate synthetase (EC 4.1.99.-)
  nadB (Chy400_1522): L-aspartate oxidase (EC 1.4.3.16)
Operon nrtR
  Site: TTAGTGTATAAATAACACTAA at -47 (score 6.1)
  nrtR (Chy400_3450): Nudix-related transcriptional regulator NrtR
Operon pncA
  Site: ATAGTGTCAGTTTTACACCAA at -37 (score 5.7)
  pncA (Chy400_4233): Nicotinamidase (EC 3.5.1.19)

Biological process: NAD biosynthesis
Effector: Adenosine diphosphate ribose
Regulator family: NrtR
Regulator locus tag: Chy400_3450
Regulog: NrtR - Chloroflexia
